References for The Calcium-dependent Chloride Channel (Ca-ClC) Family (TC 1.A.17) (part 1 of 2)

Adomaviciene A., Smith KJ., Garnett H. and Tammaro P. (2013). Putative pore-loops of TMEM16/anoctamin channels affect channel density in cell membranes. J Physiol. 591(Pt 14):3487-505.
Aihara, Y., M. Shirota, A. Kikuchi, Y. Katata, Y. Abe, T. Niihori, R. Funayama, K. Nakayama, Y. Aoki, and S. Kure. (2022). A novel variant in the transmembrane 4 domain of ANO3 identified in a two-year-old girl with developmental delay and tremor. J Hum Genet. [Epub: Ahead of Print]
Akyuz, N., K.D. Karavitaki, B. Pan, P.I. Tamvakologos, K.P. Brock, Y. Li, D.S. Marks, and D.P. Corey. (2022). Mechanical gating of the auditory transduction channel TMC1 involves the fourth and sixth transmembrane helices. Sci Adv 8: eabo1126.
Al-Hosni, R., R. Kaye, C.S. Choi, and P. Tammaro. (2024). The TMEM16A channel as a potential therapeutic target in vascular disease. Curr Opin Nephrol Hypertens 33: 161-169.
Almaça, J., Y. Tian, F. Aldehni, J. Ousingsawat, P. Kongsuphol, J.R. Rock, B.D. Harfe, R. Schreiber, and K. Kunzelmann. (2009). TMEM16 proteins produce volume-regulated chloride currents that are reduced in mice lacking TMEM16A. J. Biol. Chem. 284: 28571-28578.
Andra, K.K., S. Dorsey, C. Royer, and A.K. Menon. (2018). Structural mapping of fluorescently-tagged, functional nhTMEM16 scramblase in a lipid bilayer. J. Biol. Chem. [Epub: Ahead of Print]
Asai, Y., B. Pan, C. Nist-Lund, A. Galvin, A.N. Lukashkin, V.A. Lukashkina, T. Chen, W. Zhou, H. Zhu, I.J. Russell, J.R. Holt, and G.S.G. Géléoc. (2018). Transgenic Tmc2 expression preserves inner ear hair cells and vestibular function in mice lacking Tmc1. Sci Rep 8: 12124.
Bai, W., M. Liu, and Q. Xiao. (2021). The diverse roles of TMEM16A Ca-activated Cl channels in inflammation. J Adv Res 33: 53-68.
Bai, X., Y. Cheng, H. Wan, S. Li, X. Kang, and S. Guo. (2023). Natural Compound Allicin Containing Thiosulfinate Moieties as Transmembrane Protein 16A (TMEM16A) Ion Channel Inhibitor for Food Adjuvant Therapy of Lung Cancer. J Agric Food Chem 71: 535-545.
Ballesteros, A. and K.J. Swartz. (2022). Regulation of membrane homeostasis by TMC1 mechanoelectrical transduction channels is essential for hearing. Sci Adv 8: eabm5550.
Ballesteros, A., C. Fenollar-Ferrer, and K.J. Swartz. (2018). Structural relationship between the putative hair cell mechanotransduction channel TMC1 and TMEM16 proteins. Elife 7:.
Bartoš, L., I. Kabelka, and R. Vácha. (2021). Enhanced translocation of amphiphilic peptides across membranes by transmembrane proteins. Biophys. J. [Epub: Ahead of Print]
Batista, P.R., A. de Alencar Silva, C. Mikevely de Sena Bastos, A. de Souza Borges, F.J. Dias, L. Ramon Dos Santos Pereira, S. Tavares de Sousa Machado, G. de Araújo Delmondes, M.R. Kerntopf, I.R. Alencar de Menezes, and R. Barbosa. (2023). Vasorelaxant effect of (E,E)-farnesol in human umbilical vein ex vivo assays. Chem Biol Interact 386: 110746.
Bethel, N.P. and M. Grabe. (2016). Atomistic insight into lipid translocation by a TMEM16 scramblase. Proc. Natl. Acad. Sci. USA. [Epub: Ahead of Print]
Beurg, M., A. Barlow, D.N. Furness, and R. Fettiplace. (2019). A mutation reduces calcium permeability and expression of mechanoelectrical transduction channels in cochlear hair cells. Proc. Natl. Acad. Sci. USA 116: 20743-20749.
Beurg, M., K.X. Kim, and R. Fettiplace. (2014). Conductance and block of hair-cell mechanotransducer channels in transmembrane channel-like protein mutants. J Gen Physiol 144: 55-69.
Beurg, M., L.A. Schimmenti, A. Koleilat, S.S. Amr, A. Oza, A. Barlow, A. Ballesteros, and R. Fettiplace. (2021). New Tmc1 deafness mutations impact mechanotransduction in auditory hair cells. J. Neurosci. [Epub: Ahead of Print]
Beurg, M., R. Cui, A.C. Goldring, S. Ebrahim, R. Fettiplace, and B. Kachar. (2018). Variable number of TMC1-dependent mechanotransducer channels underlie tonotopic conductance gradients in the cochlea. Nat Commun 9: 2185.
Boedtkjer DM., Kim S., Jensen AB., Matchkov VM. and Andersson KE. (2015). New selective inhibitors of calcium-activated chloride channels - T16Ainh -A01, CaCCinh -A01 and MONNA - what do they inhibit? Br J Pharmacol. 172(16):4158-72.
Breves, J.P., M.A. Posada, Y.T. Tao, and C.A. Shaughnessy. (2024). Salinity and prolactin regulate in the model teleost,. Am. J. Physiol. Regul Integr Comp Physiol 327: R479-R485.
Bricogne, C., M. Fine, P.M. Pereira, J. Sung, M. Tijani, Y. Wang, R. Henriques, M.K. Collins, and D. Hilgemann. (2019). TMEM16F activation by Ca triggers plasma membrane expansion and directs PD-1 trafficking. Sci Rep 9: 619.
Brunner, J.D., N.K. Lim, S. Schenck, A. Duerst, and R. Dutzler. (2014). X-ray structure of a calcium-activated TMEM16 lipid scramblase. Nature 516: 207-212.
Bu, Y., C. Sun, J. Guo, W. Zhu, J. Li, X. Li, and Y. Zhang. (2024). Identification novel salt-enhancing peptides from largemouth bass and exploration their action mechanism with transmembrane channel-like 4 (TMC4) by molecular simulation. Food Chem 435: 137614.
Bulley, S., Z.P. Neeb, S.K. Burris, J.P. Bannister, C.M. Thomas-Gatewood, W. Jangsangthong, and J.H. Jaggar. (2012). TMEM16A/ANO1 Channels Contribute to the Myogenic Response in Cerebral Arteries. Circ Res 111: 1027-1036.
Caputo, A., E. Caci, L. Ferrera, N. Pedemonte, C. Barsanti, E. Sondo, U. Pfeffer, R. Ravazzolo, O. Zegarra-Moran, and L.J. Galietta. (2008). TMEM16A, a membrane protein associated with calcium-dependent chloride channel activity. Science 322: 590-594.
Chandra, G., A. Defour, K. Mamchoui, K. Pandey, S. Mishra, V. Mouly, S. Sreetama, M. Mahad Ahmad, I. Mahjneh, H. Morizono, N. Pattabiraman, A.K. Menon, and J.K. Jaiswal. (2019). Dysregulated calcium homeostasis prevents plasma membrane repair in Anoctamin 5/TMEM16E-deficient patient muscle cells. Cell Death Discov 5: 118.
Chandra, G., D.A.G. Mázala, and J.K. Jaiswal. (2021). Coping with the calcium overload caused by cell injury: ER to the rescue. Cell Stress 5: 73-75.
Chatzigeorgiou, M., S. Bang, S.W. Hwang, and W.R. Schafer. (2013). tmc-1 encodes a sodium-sensitive channel required for salt chemosensation in C. elegans. Nature 494: 95-99.
Chauhan, N., L. Farine, K. Pandey, A.K. Menon, and P. Bütikofer. (2016). Lipid topogenesis - 35years on. Biochim. Biophys. Acta. [Epub: Ahead of Print]
Chen, M., Z. Ma, J. Hou, L. Zhang, H. Li-Byarlay, and B. He. (2024). The effects of Cl channel inhibitors and pyrethroid insecticides on calcium-activated chloride channels in neurons of Helicoverpa armigera. Comp Biochem Physiol C Toxicol Pharmacol 285: 109999.
Chen, Q., L. Kong, Z. Xu, N. Cao, X. Tang, R. Gao, J. Zhang, S. Deng, C. Tan, M. Zhang, Y. Wang, L. Zhang, K. Ma, L. Li, and J. Si. (2021). The Role of TMEM16A/ERK/NK-1 Signaling in Dorsal Root Ganglia Neuron.s in the Development of Neuropathic Pain Induced by Spared Nerve Injury (SNI). Mol Neurobiol 58: 5772-5789.
Chen, W., M. Gu, C. Gao, B. Chen, J. Yang, X. Xie, X. Wang, J. Sun, and J. Wang. (2021). The Prognostic Value and Mechanisms of TMEM16A in Human Cancer. Front Mol Biosci 8: 542156.
Chen, X., N. Wang, J.W. Liu, B. Zeng, and G.L. Chen. (2023). TMEM63 mechanosensitive ion channels: Activation mechanisms, biological functions and human genetic disorders. Biochem. Biophys. Res. Commun. 683: 149111. [Epub: Ahead of Print]
Chen, Y., H. An, T. Li, Y. Liu, C. Gao, P. Guo, H. Zhang, and Y. Zhan. (2011). Direct or indirect regulation of calcium-activated chloride channel by calcium. J. Membr. Biol. 240: 121-129.
Chen, Z., S. Zhu, K. Kindig, S. Wang, S.W. Chou, R.W. Davis, M.R. Dercoli, H. Weaver, R. Stepanyan, and B.M. McDermott. (2020). Tmc proteins are essential for zebrafish hearing where Tmc1 is not obligatory. Hum Mol Genet. [Epub: Ahead of Print]
Cheng, X., G. Khelashvili, and H. Weinstein. (2022). The permeation of potassium ions through the lipid scrambling path of the membrane protein nhTMEM16. Front Mol Biosci 9: 903972.
Cheng, Y., K. Wang, L. Geng, J. Sun, W. Xu, D. Liu, S. Gong, and Y. Zhu. (2019). Identification of candidate diagnostic and prognostic biomarkers for pancreatic carcinoma. EBioMedicine 40: 382-393.
Choi, J., Y. Jang, H. Kim, J. Wee, S. Cho, W.S. Son, S.M. Kim, and Y.D. Yang. (2018). Functional roles of glutamic acid E143 and E705 residues in the N-terminus and transmembrane domain 7 of Anoctamin 1 in calcium and noxious heat sensing. BMB Rep. [Epub: Ahead of Print]
Chou, S.W., Z. Chen, S. Zhu, R.W. Davis, J. Hu, L. Liu, C.A. Fernando, K. Kindig, W.C. Brown, R. Stepanyan, and B.M. McDermott, Jr. (2017). A molecular basis for water motion detection by the mechanosensory lateral line of zebrafish. Nat Commun 8: 2234.
Chrysanthou, A., A. Ververis, and K. Christodoulou. (2022). ANO10 Function in Health and Disease. Cerebellum. [Epub: Ahead of Print]
Cil, O., M.O. Anderson, R. Yen, B. Kelleher, T.L. Huynh, Y. Seo, S.P. Nilsen, J.R. Turner, and A.S. Verkman. (2019). Slowed gastric emptying and improved oral glucose tolerance produced by a nanomolar-potency inhibitor of calcium-activated chloride channel TMEM16A. FASEB J. fj201900858R. [Epub: Ahead of Print]
Cil, O., X. Chen, H.R. Askew Page, S.N. Baldwin, M.C. Jordan, P. Myat Thwe, M.O. Anderson, P.M. Haggie, I.A. Greenwood, K.P. Roos, and A.S. Verkman. (2021). A small molecule inhibitor of the chloride channel TMEM16A blocks vascular smooth muscle contraction and lowers blood pressure in spontaneously hypertensive rats. Kidney Int 100: 311-320.
Clark, S., H. Jeong, R. Posert, A. Goehring, and E. Gouaux. (2023). Structure of TMC-2 complex suggests roles of lipid-mediated subunit contacts in mechanosensory transduction. bioRxiv.
Clark, S., H. Jeong, R. Posert, A. Goehring, and E. Gouaux. (2024). The structure of the TMC-2 complex suggests roles of lipid-mediated subunit contacts in mechanosensory transduction. Proc. Natl. Acad. Sci. USA 121: e2314096121.
Corey, D.P. and J.R. Holt. (2016). Are TMCs the Mechanotransduction Channels of Vertebrate Hair Cells? J. Neurosci. 36: 10921-10926.
Corns, L.F., J.Y. Jeng, G.P. Richardson, C.J. Kros, and W. Marcotti. (2017). TMC2 Modifies Permeation Properties of the Mechanoelectrical Transducer Channel in Early Postnatal Mouse Cochlear Outer Hair Cells. Front Mol Neurosci 10: 326.
Corns, L.F., S.L. Johnson, C.J. Kros, and W. Marcotti. (2016). Tmc1 Point Mutation Affects Ca2+ Sensitivity and Block by Dihydrostreptomycin of the Mechanoelectrical Transducer Current of Mouse Outer Hair Cells. J. Neurosci. 36: 336-349.
Cunningham, C.L. and U. Müller. (2018). Molecular Structure of the Hair Cell Mechanoelectrical Transduction Complex. Cold Spring Harb Perspect Med. [Epub: Ahead of Print]
Dang, S., S. Feng, J. Tien, C.J. Peters, D. Bulkley, M. Lolicato, J. Zhao, K. Zuberbühler, W. Ye, L. Qi, T. Chen, C.S. Craik, Y. Nung Jan, D.L. Minor, Jr, Y. Cheng, and L. Yeh Jan. (2017). Cryo-EM structures of the TMEM16A calcium-activated chloride channel. Nature. [Epub: Ahead of Print]
Dao, J., A. Lee, D.K. Drecksel, N.M. Bittlingmaier, and T.M. Nelson. (2020). Characterization of TMC-1 in C. elegans sodium chemotaxis and sodium conditioned aversion. BMC Genet 21: 37.
Das, S., Y. Hahn, D.A. Walker, S. Nagata, M.C. Willingham, D.M. Peehl, T.K. Bera, B. Lee, and I. Pastan. (2008). Topology of NGEP, a prostate-specific cell:cell junction protein widely expressed in many cancers of different grade level. Cancer Res 68: 6306-6312.
De Jesús-Pérez, J.J., A.E. López-Romero, O. Posadas, G. Segura-Covarrubias, I. Aréchiga-Figueroa, B. Gutiérrez-Medina, P. Pérez-Cornejo, and J. Arreola. (2022). Gating and anion selectivity are reciprocally regulated in TMEM16A (ANO1). J Gen Physiol 154:.
Drumm, B.T., K.D. Thornbury, M.A. Hollywood, and G.P. Sergeant. (2021). Role of Ano1 Ca-activated Cl channels in generating urethral tone. Am. J. Physiol. Renal Physiol 320: F525-F536.
Duran, C. and H.C. Hartzell. (2011). Physiological roles and diseases of Tmem16/Anoctamin proteins: are they all chloride channels? Acta Pharmacol Sin 32: 685-692.
Duran, C., Z. Qu, A.O. Osunkoya, Y. Cui, and H.C. Hartzell. (2012). ANOs 3-7 in the anoctamin/Tmem16 Cl- channel family are intracellular proteins. Am. J. Physiol. Cell Physiol. 302: C482-493.
Dutta, A.K., K. Boggs, A.K. Khimji, Y. Getachew, Y. Wang, C. Kresge, D.C. Rockey, and A.P. Feranchak. (2020). Signaling through the interleukin-4 and interleukin-13 receptor complexes regulates cholangiocyte TMEM16A expression and biliary secretion. Am. J. Physiol. Gastrointest Liver Physiol 318: G763-G771.
Eisenreich, A., M. Orphal, K. Böhme, and R. Kreutz. (2020). Tmem63c is a potential pro-survival factor in angiotensin II-treated human podocytes. Life Sci 258: 118175.
Elbagoury, N.M., E.A. Ashaat, M.K. Mekkawy, R.Y. Mohamed, A.M. Askoura, P.M. Milad, and M.L. Essawi. (2025). Whole exome sequencing diagnosing syndromic and non-syndromic hearing loss with expansion of the phenotypic spectrum related to TMC1 variants. Eur J Pediatr 184: 257.
Erickson, T., C.P. Morgan, J. Olt, K. Hardy, E. Busch-Nentwich, R. Maeda, R. Clemens, J.F. Krey, A. Nechiporuk, P.G. Barr-Gillespie, W. Marcotti, and T. Nicolson. (2017). Integration of Tmc1/2 into the mechanotransduction complex in zebrafish hair cells is regulated by Transmembrane O-methyltransferase (Tomt). Elife 6:.
Erives, A. and B. Fritzsch. (2019). A Screen for Gene Paralogies Delineating Evolutionary Branching Order of Early Metazoa. G3 (Bethesda). [Epub: Ahead of Print]
Falzone, M.E., J. Rheinberger, B.C. Lee, T. Peyear, L. Sasset, A.M. Raczkowski, E.T. Eng, A. Di Lorenzo, O.S. Andersen, C.M. Nimigean, and A. Accardi. (2019). Structural basis of Ca-dependent activation and lipid transport by a TMEM16 scramblase. Elife 8:.
Farooq, R., K. Hussain, M. Tariq, A. Farooq, and M. Mustafa. (2020). CRISPR/Cas9: targeted genome editing for the treatment of hereditary hearing loss. J Appl Genet 61: 51-65.
Ferrera, L., A. Caputo, I. Ubby, E. Bussani, O. Zegarra-Moran, R. Ravazzolo, F. Pagani, and L.J. Galietta. (2009). Regulation of TMEM16A chloride channel properties by alternative splicing. J. Biol. Chem. 284: 33360-33368.
Fettiplace, R. (2016). Is TMC1 the Hair Cell Mechanotransducer Channel? Biophys. J. 111: 3-9.
Fettiplace, R., D.N. Furness, and M. Beurg. (2022). The conductance and organization of the TMC1-containing mechanotransducer channel complex in auditory hair cells. Proc. Natl. Acad. Sci. USA 119: e2210849119.
Fiorentino, V., P. Straccia, P. Tralongo, T. Musarra, F. Pierconti, M. Martini, G. Fadda, E.D. Rossi, and L.M. Larocca. (2022). DOG1 as an Immunohistochemical Marker of Acinic Cell Carcinoma: A Systematic Review and Meta-Analysis. Int J Mol Sci 23:.
Fu, S., X. Pan, M. Lu, J. Dong, and Z. Yan. (2025). Human TMC1 and TMC2 are mechanically gated ion channels. Neuron. 113: 411-425.e4.
Fujii, N., T. Amano, G.P. Kenny, T. Mündel, T.H. Lei, Y. Honda, N. Kondo, and T. Nishiyasu. (2022). TMEM16A blockers T16Ainh-A01 and benzbromarone do not modulate the regulation of sweating and cutaneous vasodilatation in humans in vivo. Exp Physiol. [Epub: Ahead of Print]
Fujii, T., A. Sakata, S. Nishimura, K. Eto, and S. Nagata. (2015). TMEM16F is required for phosphatidylserine exposure and microparticle release in activated mouse platelets. Proc. Natl. Acad. Sci. USA 112: 12800-12805.
Fukami, T., A. Shiozaki, T. Kosuga, M. Kudou, H. Shimizu, T. Ohashi, T. Arita, H. Konishi, S. Komatsu, T. Kubota, H. Fujiwara, K. Okamoto, M. Kishimoto, Y. Morinaga, E. Konishi, and E. Otsuji. (2022). Anoctamin 5 regulates the cell cycle and affects prognosis in gastric cancer. World J Gastroenterol 28: 4649-4667.
Fukumura, S., T. Hiraide, A. Yamamoto, K. Tsuchida, K. Aoto, M. Nakashima, and H. Saitsu. (2021). A novel de novo TMEM63A variant in a patient with severe hypomyelination and global developmental delay. Brain Dev. [Epub: Ahead of Print]
Galietta, L.J. (2009). The TMEM16 protein family: a new class of chloride channels? Biophys. J. 97: 3047-3053.
Gan, X.Y., J.D. Li, G. Chen, R.Q. He, J.Y. Luo, J.J. Zeng, Z.X. Yang, Y.X. Yao, J.J. Zhu, J.J. Li, and D.M. Wei. (2023). Role of Up-Regulated Transmembrane Channel-Like Protein 5 in Pancreatic Adenocarcinoma. Dig Dis Sci 68: 1894-1912.
Gao X., Huang SS., Yuan YY., Wang GJ., Xu JC., Ji YB., Han MY., Yu F., Kang DY., Lin X. and Dai P. (2015). Targeted gene capture and massively parallel sequencing identify TMC1 as the causative gene in a six-generation Chinese family with autosomal dominant hearing loss. Am J Med Genet A. 167A(10):2357-65.
Genovese, M., M. Buccirossi, D. Guidone, R. De Cegli, S. Sarnataro, D. di Bernardo, and L.J.V. Galietta. (2023). Analysis of inhibitors of the anoctamin-1 chloride channel (transmembrane member 16A, TMEM16A) reveals indirect mechanisms involving alterations in calcium signalling. Br J Pharmacol 180: 775-785.
Goldring, A.C., M. Beurg, and R. Fettiplace. (2019). The contribution of TMC1 to adaptation of mechanoelectrical transduction channels in cochlear outer hair cells. J. Physiol. [Epub: Ahead of Print]
Grainger, N., C.C. Shonnard, S.K. Quiggle, E.B. Fox, H. Presley, R. Daugherty, M.C. Shonnard, B.T. Drumm, and K.M. Sanders. (2022). Propagation of Pacemaker Activity and Peristaltic Contractions in the Mouse Renal Pelvis Rely on Ca-activated Cl Channels and T-Type Ca Channels. Function (Oxf) 3: zqac041.
Gui D., Li Y. and Chen X. (2015). Alterations of TMEM16a allostery in human retinal microarterioles in long-standing hypertension. IUBMB Life. 67(5):348-54.
Guo, J., D. Wang, Y. Dong, X. Gao, H. Tong, W. Liu, L. Zhang, and M. Sun. (2021). ANO7: Insights into topology, function, and potential applications as a biomarker and immunotherapy target. Tissue Cell 72: 101546. [Epub: Ahead of Print]
Guo, J.W., X. Liu, T.T. Zhang, X.C. Lin, Y. Hong, J. Yu, Q.Y. Wu, F.R. Zhang, Q.Q. Wu, J.Y. Shang, X.F. Lv, J.S. Ou, J.G. Zhou, R.P. Pang, B.D. Tang, and S.J. Liang. (2020). Hepatocyte TMEM16A Deletion Retards NAFLD Progression by Ameliorating Hepatic Glucose Metabolic Disorder. Adv Sci (Weinh) 7: 1903657.
Guo, S., L. Zhang, and N. Li. (2022). ANO1: More Than Just Calcium-Activated Chloride Channel in Cancer. Front Oncol 12: 922838.
Guo, Y., Y. Wang, W. Zhang, S. Meltzer, D. Zanini, Y. Yu, J. Li, T. Cheng, Z. Guo, Q. Wang, J.S. Jacobs, Y. Sharma, D.F. Eberl, M.C. Göpfert, L.Y. Jan, Y.N. Jan, and Z. Wang. (2016). Transmembrane channel-like (tmc) gene regulates Drosophila larval locomotion. Proc. Natl. Acad. Sci. USA. [Epub: Ahead of Print]
Gyobu, S., H. Miyata, M. Ikawa, D. Yamazaki, H. Takeshima, J. Suzuki, and S. Nagata. (2016). A Role of TMEM16E Carrying a Scrambling Domain in Sperm Motility. Mol. Cell Biol. 36: 645-659.
Gyobu, S., K. Ishihara, J. Suzuki, K. Segawa, and S. Nagata. (2017). Characterization of the scrambling domain of the TMEM16 family. Proc. Natl. Acad. Sci. USA 114: 6274-6279.
Han, Y., A.M. Shewan, and P. Thorn. (2016). HCO3- transport through anoctamin/transmembrane protein ANO1/TMEM16A, in pancreatic acinar cells, regulates luminal pH. J. Biol. Chem. [Epub: Ahead of Print]
Hara, K., M. Kondo, M. Tsuji, K. Takeyama, and J. Tamaoki. (2019). Clarithromycin suppresses IL-13-induced goblet cell metaplasia via the TMEM16A-dependent pathway in guinea pig airway epithelial cells. Respir Investig 57: 79-88.
Harkcom, W.T., M. Papanikolaou, V. Kanda, S.M. Crump, and G.W. Abbott. (2019). KCNQ1 rescues TMC1 plasma membrane expression but not mechanosensitive channel activity. J Cell Physiol. [Epub: Ahead of Print]
He, L., S. Gulyanon, M. Mihovilovic Skanata, D. Karagyozov, E.S. Heckscher, M. Krieg, G. Tsechpenakis, M. Gershow, and W.D. Tracey, Jr. (2019). Direction Selectivity in Drosophila Proprioceptors Requires the Mechanosensory Channel Tmc. Curr. Biol. 29: 945-956.e3.
Hill, T.W., S. Vance, Jr, J.F. Loome, B.J. Haugen, D.M. Loprete, S.V. Stoddard, and L. Jackson-Hayes. (2023). A member of the OSCA/TMEM63 family of mechanosensitive calcium channels participates in cell wall integrity maintenance in Aspergillus nidulans. Fungal Genet Biol 169: 103842. [Epub: Ahead of Print]
Hook, J.L. (2024). A role for TMEM63 in the lung. J Clin Invest 134:.
Horton, J.S. and A.J. Stokes. (2014). The transmembrane channel-like protein family and human papillomaviruses: Insights into epidermodysplasia verruciformis and progression to squamous cell carcinoma. Oncoimmunology 3: e28288.
Hou, C., W. Tian, T. Kleist, K. He, V. Garcia, F. Bai, Y. Hao, S. Luan, and L. Li. (2014). DUF221 proteins are a family of osmosensitive calcium-permeable cation channels conserved across eukaryotes. Cell Res 24: 632-635.
Hu, C., R. Zhang, and D. Jiang. (2019). TMEM16A as a Potential Biomarker in the Diagnosis and Prognosis of Lung Cancer. Arch Iran Med 22: 32-38.
Huang, F., J.R. Rock, B.D. Harfe, T. Cheng, X. Huang, Y.N. Jan, and L.Y. Jan. (2009). Studies on expression and function of the TMEM16A calcium-activated chloride channel. Proc. Natl. Acad. Sci. USA 106: 21413-21418.
Huang, F., X. Wong, and L.Y. Jan. (2012). International Union of Basic and Clinical Pharmacology. LXXXV: calcium-activated chloride channels. Pharmacol Rev 64: 1-15.
Hwang, S.J., P.J. Blair, F.C. Britton, K.E. O'Driscoll, G. Hennig, Y.R. Bayguinov, J.R. Rock, B.D. Harfe, K.M. Sanders, and S.M. Ward. (2009). Expression of anoctamin 1/TMEM16A by interstitial cells of Cajal is fundamental for slow wave activity in gastrointestinal muscles. J. Physiol. 587: 4887-4904.
Ishihara, K., J. Suzuki, and S. Nagata. (2016). Role of Ca2+ in the Stability and Function of TMEM16F and 16K. Biochemistry 55: 3180-3188.
Jang, W., J.Y. Kim, S. Cui, J. Jo, B.C. Lee, Y. Lee, K.S. Kwon, C.S. Park, and C. Kim. (2015). The anoctamin family channel subdued mediates thermal nociception in Drosophila. J. Biol. Chem. 290: 2521-2528.
Jansen, K., M. Kluth, N.C. Blessin, C. Hube-Magg, M. Neipp, H. Mofid, H. Lárusson, T. Daniels, C. Isbert, S. Coerper, D. Ditterich, H. Rupprecht, A. Goetz, C. Bernreuther, G. Sauter, R. Uhlig, W. Wilczak, R. Simon, S. Steurer, E. Burandt, D. Perez, J.R. Izbicki, F. Jacobsen, T.S. Clauditz, A.H. Marx, and T. Krech. (2022). DOG1 overexpression is associated with mismatch repair deficiency and BRAF mutations but unrelated to cancer progression in colorectal cancer. Histol Histopathol 18475. [Epub: Ahead of Print]
Jeon, J.H., S.S. Paik, M.H. Chun, U. Oh, and I.B. Kim. (2013). Presynaptic Localization and Possible Function of Calcium-Activated Chloride Channel Anoctamin 1 in the Mammalian Retina. PLoS One 8: e67989.
Jeong, H., S. Clark, A. Goehring, S. Dehghani-Ghahnaviyeh, A. Rasouli, E. Tajkhorshid, and E. Gouaux. (2022). Structures of the TMC-1 complex illuminate mechanosensory transduction. Nature 610: 796-803.
Jha, A., W.Y. Chung, L. Vachel, J. Maleth, S. Lake, G. Zhang, M. Ahuja, and S. Muallem. (2019). Anoctamin 8 tethers endoplasmic reticulum and plasma membrane for assembly of Ca signaling complexes at the ER/PM compartment. EMBO. J. 38:.
Ji, J.L., J.Y. Li, J.X. Liang, Y. Zhou, C.C. Liu, Y. Zhang, A.Q. Zhang, H. Liu, R.X. Ma, and Z.L. Li. (2023). Tubular TMEM16A promotes tubulointerstitial fibrosis by suppressing PGC-1α-mediated mitochondrial homeostasis in diabetic kidney disease. Cell Mol Life Sci 80: 347.
Ji, Q., S. Shi, S. Guo, Y. Zhan, H. Zhang, Y. Chen, and H. An. (2020). Activation of TMEM16A by natural product canthaxanthin promotes gastrointestinal contraction. FASEB J. 34: 13430-13444.
Ji, T., X. Dong, L. Wei, Y. Xue, X. Wang, K. Cai, H. Zhou, Z. Wang, B. Xu, and F. Xu. (2025). Decoding of the saltiness enhancement taste peptides from Jinhua ham and its molecular mechanism of interaction with ENaC/TMC4 receptors. Food Chem 463: 141455.
Ji, W., D. Shi, S. Shi, X. Yang, Y. Chen, H. An, and C. Pang. (2021). TMEM16A protein: calcium binding site and its activation mechanism. Protein Pept Lett. [Epub: Ahead of Print]
Jia, B., X. Zheng, X. Qiu, X. Jiang, J. Liu, Z. Huang, S. Xiang, G. Chen, and J. Zhao. (2021). Long non‑coding RNA MIR4713HG aggravates malignant behaviors in oral tongue squamous cell carcinoma via binding with microRNA let‑7c‑5p. Int J Mol Med 47:.
Jia, Y., Y. Zhao, T. Kusakizako, Y. Wang, C. Pan, Y. Zhang, O. Nureki, M. Hattori, and Z. Yan. (2019). TMC1 and TMC2 Proteins Are Pore-Forming Subunits of Mechanosensitive Ion Channels. Neuron. [Epub: Ahead of Print]
Jia, Y.L., Y.J. Zhang, D. Guo, C.Y. Li, J.Y. Ma, C.F. Gao, and S.F. Wu. (2020). A Mechanosensory Receptor TMC Regulates Ovary Development in the Brown Planthopper. Front Genet 11: 573603.
Jia, Z., J. Huang, and J. Chen. (2022). Activation of TMEM16F by inner gate charged mutations and possible lipid/ion permeation mechanisms. Biophys. J. 121: 3445-3457.
Jiang, L. and Y. Yang. (2018). The putative transient receptor potential (TRP) channel protein encoded by the orf19.4805 is involved in cation sensitivity, antifungal tolerance and filamentation in Candida albicans. Can. J. Microbiol. [Epub: Ahead of Print]
Jiang, Q., W. Zou, S. Li, X. Qiu, L. Zhu, L. Kang, and U. Müller. (2024). Sequence variations and accessory proteins adapt TMC functions to distinct sensory modalities. Neuron. 112: 2922-2937.e8.
Jin, L., Y. Liu, F. Sun, M.T. Collins, K. Blackwell, A.S. Woo, E.J. Reichenberger, and Y. Hu. (2017). Three novel ANO5 missense mutations in Caucasian and Chinese families and sporadic cases with gnathodiaphyseal dysplasia. Sci Rep 7: 40935.
Jojoa Cruz, S., K. Saotome, S.E. Murthy, C.C.A. Tsui, M.S. Sansom, A. Patapoutian, and A.B. Ward. (2018). Cryo-EM structure of the mechanically activated ion channel OSCA1.2. Elife 7:. [Epub: Ahead of Print]
Jojoa-Cruz, S., B. Burendei, W.H. Lee, and A.B. Ward. (2024). Structure of mechanically activated ion channel OSCA2.3 reveals mobile elements in the transmembrane domain. Structure 32: 157-167.e5.
Jun, I., H.S. Park, H. Piao, J.W. Han, M.J. An, B.G. Yun, X. Zhang, Y.H. Cha, Y.K. Shin, J.I. Yook, J. Jung, H.Y. Gee, J.S. Park, D.S. Yoon, H.C. Jeung, and M.G. Lee. (2017). ANO9/TMEM16J promotes tumourigenesis via EGFR and is a novel therapeutic target for pancreatic cancer. Br J Cancer 117: 1798-1809.
Jung J., Nam JH., Park HW., Oh U., Yoon JH. and Lee MG. (2013). Dynamic modulation of ANO1/TMEM16A HCO3(-) permeability by Ca2+/calmodulin. Proc Natl Acad Sci U S A. 110(1):360-5.
Kaikkonen, E., T. Rantapero, Q. Zhang, P. Taimen, V. Laitinen, M. Kallajoki, D. Jambulingam, O. Ettala, J. Knaapila, P.J. Boström, G. Wahlström, C. Sipeky, J.P. Pursiheimo, T. Tammela, P.L. Kellokumpu-Lehtinen, , V. Fey, L. Maehle, F. Wiklund, G.H. Wei, and J. Schleutker. (2018). ANO7 is associated with aggressive prostate cancer. Int J Cancer 143: 2479-2487.
Kamikawa, A., J. Sakazaki, and O. Ichii. (2018). Tissue-specific variation in 5''-terminal exons of mouse Anoctamin 1 transcript induces N-terminal variation of its protein via alternative translational start sites. Biochem. Biophys. Res. Commun. 503: 1710-1715.
Kanazawa, T. and S. Matsumoto. (2014). Expression of transient receptor potential vanilloid 1 and anoctamin 1 in rat trigeminal ganglion neurons innervating the tongue. Brain Res Bull 106: 17-20.
Kang, H. and C.J. Lee. (2024). Transmembrane proteins with unknown function (TMEMs) as ion channels: electrophysiological properties, structure, and pathophysiological roles. Exp Mol Med 56: 850-860.
Kasahara, Y., M. Narukawa, A. Takeuchi, M. Tominaga, K. Abe, and T. Asakura. (2022). Molecular logic of salt taste reception in special reference to transmembrane channel-like 4 (TMC4). J. Physiol. Sci 72: 31.
Kasahara, Y., M. Narukawa, S. Kanda, M. Tominaga, K. Abe, T. Misaka, and T. Asakura. (2021). Transmembrane channel-like 4 is involved in pH and temperature-dependent modulation of salty taste. Biosci. Biotechnol. Biochem. [Epub: Ahead of Print]
Kasahara, Y., M. Narukawa, T. Nakagita, K. Abe, T. Misaka, and T. Asakura. (2021). Ibuprofen inhibits oral NaCl response through transmembrane channel-like 4. Biochem. Biophys. Res. Commun. 573: 76-79.
Kasahara, Y., M. Narukawa, Y. Ishimaru, S. Kanda, C. Umatani, Y. Takayama, M. Tominaga, Y. Oka, K. Kondo, T. Kondo, A. Takeuchi, T. Misaka, K. Abe, and T. Asakura. (2021). TMC4 is a novel chloride channel involved in high-concentration salt taste sensation. J. Physiol. Sci 71: 23.
Kato, M., Y. Takayama, and M. Sunagawa. (2021). The Calcium-Activated Chloride Channel TMEM16A is Inhibitied by Liquiritigenin. Front Pharmacol 12: 628968.
Kaulich, E., D.S. Walker, Y.Q. Tang, and W.R. Schafer. (2021). The is involved in egg-laying inhibition in response to harsh touch. MicroPubl Biol 2021:.
Kaur, A., A. Sharma, Madhu, S. Dixit, K. Singh, and S.K. Upadhyay. (2022). Genes in Bread Wheat: Molecular Characterization, Expression Profiling, and Interaction Analyses Indicated Their Diverse Roles during Development and Stress Response. Int J Mol Sci 23:.
Kawashima Y., Kurima K., Pan B., Griffith AJ. and Holt JR. (2015). Transmembrane channel-like (TMC) genes are required for auditory and vestibular mechanosensation. Pflugers Arch. 467(1):85-94.
Kawashima, Y., G.S. Géléoc, K. Kurima, V. Labay, A. Lelli, Y. Asai, T. Makishima, D.K. Wu, C.C. Della Santina, J.R. Holt, and A.J. Griffith. (2011). Mechanotransduction in mouse inner ear hair cells requires transmembrane channel-like genes. J Clin Invest 121: 4796-4809.
Keramidas A. and Lynch JW. (2013). An outline of desensitization in pentameric ligand-gated ion channel receptors. Cell Mol Life Sci. 70(7):1241-53.
Khelashvili, G., M.E. Falzone, X. Cheng, B.C. Lee, A. Accardi, and H. Weinstein. (2019). Dynamic modulation of the lipid translocation groove generates a conductive ion channel in Ca-bound nhTMEM16. Nat Commun 10: 4972.
Khelashvili, G., X. Cheng, M.E. Falzone, M. Doktorova, A. Accardi, and H. Weinstein. (2019). Membrane lipids are both the substrates and a mechanistically responsive environment of TMEM16 scramblase proteins. J Comput Chem. [Epub: Ahead of Print]
Kim, K.X. and R. Fettiplace. (2013). Developmental changes in the cochlear hair cell mechanotransducer channel and their regulation by transmembrane channel-like proteins. J Gen Physiol 141: 141-148.
Kim, K.X., M. Beurg, C.M. Hackney, D.N. Furness, S. Mahendrasingam, and R. Fettiplace. (2013). The role of transmembrane channel-like proteins in the operation of hair cell mechanotransducer channels. J Gen Physiol 142: 493-505.
Kiyosue, T., K. Yamaguchi-Shinozaki, and K. Shinozaki. (1994). ERD15, a cDNA for a dehydration-induced gene from Arabidopsis thaliana. Plant Physiol. 106: 1707.
Ko, W., S.R. Jung, K.W. Kim, J.H. Yeon, C.G. Park, J.H. Nam, B. Hille, and B.C. Suh. (2020). Allosteric modulation of alternatively spliced Ca-activated Cl channels TMEM16A by PI(4,5)P and CaMKII. Proc. Natl. Acad. Sci. USA 117: 30787-30798.
Kolesnikov, D., A. Perevoznikova, K. Gusev, L. Glushankova, E. Kaznacheyeva, and A. Shalygin. (2021). Electrophysiological Properties of Endogenous Single Ca Activated Cl Channels Induced by Local Ca Entry in HEK293. Int J Mol Sci 22:.
Kraatari-Tiri, M., M.K. Haanpää, T. Willberg, P. Pohjola, R. Keski-Filppula, O. Kuismin, J.S. Moilanen, S. Häkli, and E. Rahikkala. (2022). Clinical and Genetic Characteristics of Finnish Patients with Autosomal Recessive and Dominant Non-Syndromic Hearing Loss Due to Pathogenic Variants. J Clin Med 11:.
Kralt, A., M. Carretta, M. Mari, F. Reggiori, A. Steen, B. Poolman, and L.M. Veenhoff. (2015). Intrinsically disordered linker and plasma membrane-binding motif sort Ist2 and Ssy1 to junctions. Traffic 16: 135-147.
Kuck, L., A.P. McNamee, M. Bordukova, A. Sadafi, C. Marr, J.N. Peart, and M.J. Simmonds. (2024). Lysis of human erythrocytes due to Piezo1-dependent cytosolic calcium overload as a mechanism of circulatory removal. Proc. Natl. Acad. Sci. USA 121: e2407765121.
Kulakovskaya, E., A. Zvonarev, and T. Kulakovskaya. (2023). PHM6 and PHM7 genes are essential for phosphate surplus in the cells of Saccharomyces cerevisiae. Arch. Microbiol. 205: 47.
Kulkarni, S., Q. Li, A.D. Singhi, S. Liu, S.P. Monga, and A.P. Feranchak. (2023). TMEM16A partners with mTOR to influence pathways of cell survival, proliferation, and migration in cholangiocarcinoma. Am. J. Physiol. Gastrointest Liver Physiol 325: G122-G134.
Kumar, S., W. Namkung, A.S. Verkman, and P.K. Sharma. (2012). Novel 5-substituted benzyloxy-2-arylbenzofuran-3-carboxylic acids as calcium activated chloride channel inhibitors. Bioorg Med Chem 20: 4237-4244.
Kunzelmann, K., I. Cabrita, P. Wanitchakool, J. Ousingsawat, L. Sirianant, R. Benedetto, and R. Schreiber. (2015). Modulating Ca2+ signals: a common theme for TMEM16, Ist2, and TMC. Pflugers Arch. [Epub: Ahead of Print]
Kurima, K., S. Ebrahim, B. Pan, M. Sedlacek, P. Sengupta, B.A. Millis, R. Cui, H. Nakanishi, T. Fujikawa, Y. Kawashima, B.Y. Choi, K. Monahan, J.R. Holt, A.J. Griffith, and B. Kachar. (2015). TMC1 and TMC2 Localize at the Site of Mechanotransduction in Mammalian Inner Ear Hair Cell Stereocilia. Cell Rep 12: 1606-1617.
Kurima, K., Y. Yang, K. Sorber, and A.J. Griffith. (2003). Characterization of the transmembrane channel-like (TMC) gene family: functional clues from hearing loss and epidermodysplasia verruciformis. Genomics 82: 300-308.
Labay, V., R.M. Weichert, T. Makishima, and A.J. Griffith. (2010). Topology of transmembrane channel-like gene 1 protein. Biochemistry 49: 8592-8598.
Le, S.C. and H. Yang. (2020). An Additional Ca Binding Site Allosterically Controls TMEM16A Activation. Cell Rep 33: 108570.
Le, S.C., Z. Jia, J. Chen, and H. Yang. (2019). Molecular basis of PIP-dependent regulation of the Ca-activated chloride channel TMEM16A. Nat Commun 10: 3769.
Le, T., S.C. Le, and H. Yang. (2019). Subdued is a moonlighting transmembrane protein 16 (TMEM16) that transports ions and phospholipids. J. Biol. Chem. [Epub: Ahead of Print]
Le, T., S.C. Le, Y. Zhang, P. Liang, and H. Yang. (2020). Evidence that polyphenols do not inhibit the phospholipid scramblase TMEM16F. J. Biol. Chem. 295: 12537-12544.
Le, T., Z. Jia, S.C. Le, Y. Zhang, J. Chen, and H. Yang. (2019). An inner activation gate controls TMEM16F phospholipid scrambling. Nat Commun 10: 1846.
Li, C., S. Shi, D. Gao, B. Li, G. Song, Y. Chen, H. An, and C. Xing. (2022). Near-Infrared Light-Responsive Nanoinhibitors for Tumor Suppression through Targeting and Regulating Anion Channels. ACS Appl Mater Interfaces 14: 31715-31726.
Li, Q., A. Dutta, C. Kresge, A. Bugde, and A.P. Feranchak. (2018). Bile acids stimulate cholangiocyte fluid secretion by activation of transmembrane member 16A Cl channels. Hepatology. [Epub: Ahead of Print]
Li, R.S., Y. Wang, H.S. Chen, F.Y. Jiang, Q. Tu, W.J. Li, and R.X. Yin. (2016). TMEM16A contributes to angiotensin II-induced cerebral vasoconstriction via the RhoA/ROCK signaling pathway. Mol Med Rep 13: 3691-3699.
Li, S., W. Sun, S. Li, L. Zhu, S. Guo, J. He, Y. Li, C. Tian, Z. Zhao, T. Yu, J. Li, Y. Zhang, Y. Hai, J. Wang, Y. Zheng, R. Wang, X. Hu, S. Ling, H. Li, and Y. Li. (2025). Tamsulosin ameliorates bone loss by inhibiting the release of Cl through wedging into an allosteric site of TMEM16A. Proc. Natl. Acad. Sci. USA 122: e2407493121.
Li, S., Z. Wang, R. Geng, W. Zhang, H. Wan, X. Kang, and S. Guo. (2023). TMEM16A ion channel: A novel target for cancer treatment. Life Sci 331: 122034.
Li, X., L. Wang, H. Wang, A. Qin, and X. Qin. (2022). Ano5 modulates calcium signaling during bone homeostasis in gnathodiaphyseal dysplasia. NPJ Genom Med 7: 48.
Li, X., X. Yu, X. Chen, Z. Liu, G. Wang, C. Li, E.Y.M. Wong, M.H. Sham, J. Tang, J. He, W. Xiong, Z. Liu, and P. Huang. (2019). Localization of TMC1 and LHFPL5 in auditory hair cells in neonatal and adult mice. FASEB J. fj201802155RR. [Epub: Ahead of Print]
Li, X.L., J. Liu, X.S. Chen, L.M. Cheng, W.L. Liu, X.F. Chen, Y.J. Li, Y.Y. Guan, X. Zeng, and Y.H. Du. (2021). Blockade of TMEM16A protects against renal fibrosis by reducing intracellular Cl concentration. Br J Pharmacol. [Epub: Ahead of Print]
Li, Y., L. Zhang, J. Li, C. Wang, Y. Chen, Y. Yuan, K. Xie, G. Wang, and Y. Yu. (2021). A Role for Transmembrane Protein 16C/Slack Impairment in Excitatory Nociceptive Synaptic Plasticity in the Pathogenesis of Remifentanil-induced Hyperalgesia in Rats. Neurosci Bull. [Epub: Ahead of Print]
Liang, Z., D.C. Dondorp, and M. Chatzigeorgiou. (2024). The ion channel Anoctamin 10/TMEM16K coordinates organ morphogenesis across scales in the urochordate notochord. PLoS Biol 22: e3002762.